MNXR168570: reaction in the MetaNetX namespace

Reaction: (9Z,12Z)-octadecadienoate + H(+) + glycerol = 2-(9Z,12Z-octadecadienoyl)-glycerol + H2O
Mass and charge balanced.
Compounds:
- (9Z,12Z)-octadecadienoate (MNXM1108069; chebi:30245), C18H31O2, charge -1, SMILES CCCCC/C=C\C/C=C\CCCCCCCC(=O)[O-]
- H(+) (MNXM1; mnx:PROTON), H, charge 1, SMILES [H+]
- glycerol (MNXM89612; chebi:17754), C3H8O3, charge 0, SMILES OCC(O)CO
- 2-(9Z,12Z-octadecadienoyl)-glycerol (MNXM62013; chebi:75457), C21H38O4, charge 0, SMILES CCCCC/C=C\C/C=C\CCCCCCCC(=O)OC(CO)CO
- H2O (WATER; mnx:WATER), H2O, charge 0, SMILES [H]O[H]

The same reaction in each source database:
- Rhea 44732: 2-(9Z,12Z-octadecadienoyl)-glycerol + H2O = (9Z,12Z)-octadecadienoate + glycerol + H(+)
